baicalin
Macaca mulatta, Comparative Toxicogenomics Database, MeSH C038044

Effects on cell and tissue processes:
- baicalin results in decreased viral life cycle, in Kidney, Cell Line (PMID 15288617)
